MNXR179859: R_1_2_dihydroxy_5__methylthio_pent_1_en_3_one_oxygen_oxidoreductase__formate__and_CO_forming_

Reaction: 2 1,2-dihydroxy-3-keto-5-methylthiopentene (MNXM1369794) + 3 O2 (MNXM735438) = 4 formate (MNXM39) + 3 carbon monoxide(1+) (MNXM726638) + 2 3-(methylsulfanyl)propanoate (MNXM727957)
Not balanced or not checked.

The same reaction in each source database:
- ModelSEED rxn31519 (R_1_2_dihydroxy_5__methylthio_pent_1_en_3_one_oxygen_oxidoreductase__formate__and_CO_forming_; R_1_2_dihydroxy_5_methylthio_pent_1_en_3_one_oxygen_oxidoreductase__formate__and_CO_forming_; R_R07363_c): 3 O2 + 2 1,2-dihydroxy-3-keto-5-methylthiopentene = 4 Formate + 2 H+ + 3 CO + 2 3-Methylthiopropionate
